MAP4K3 (mitogen-activated protein kinase kinase kinase kinase 3)
Signalling relations curated in SPIKE. Organism: Homo sapiens.

- Interacts with: GRB2 [PMID 17474147]; SORBS1 (Y2H) [PMID 20936779]; NCK1 [PMID 17474147]; SH3RF1 (Y2H) [PMID 20936779]; ITSN2 (Y2H) [PMID 20936779]; COPS5 (Y2H) [PMID 20936779]; SH3GL2 (IP) [PMID 16713569]